hsa-miR-196b-3p
Homo sapiens, miRTarBase

Content: experimentally tested microRNA to target interactions; genes are those of the organism named

Repressed targets with strong evidence (1):
- AQP4 (aquaporin 4): Luciferase reporter assay, qRT-PCR, Western blotting (site AUCCCUUAUGCAUAGACUACCUU); PMID 33455522

Weak evidence from CLASH, PMID 23622248 (1):
- RPS3 (ribosomal protein S3)

Weak evidence from HITS-CLIP, PMID 23313552 (3):
NR4A3 HIPK3 SOS1

Weak evidence from PAR-CLIP, PMID 20371350 (1):
PDIA6

Weak evidence from PAR-CLIP, PMID 21572407 (2):
- TENT4B (terminal nucleotidyltransferase 4B)
- TRPM7 (transient receptor potential cation channel subfamily M member 7)

Weak evidence from PAR-CLIP, PMID 22012620 (1):
MAP2K2

Weak evidence from PAR-CLIP, PMID 22100165 (1):
- KBTBD12 (kelch repeat and BTB domain containing 12)

Weak evidence from PAR-CLIP, PMID 23446348 (1):
- ATP6AP1 (ATPase H+ transporting accessory protein 1)

Weak evidence from PAR-CLIP, PMID 23592263 (3):
- CERS1 (ceramide synthase 1)
- POC1A (POC1 centriolar protein A)
- SUV39H1 (SUV39H1 histone lysine methyltransferase)

Weak evidence from PAR-CLIP, PMID 26701625 (2):
- NIBAN2 (niban apoptosis regulator 2)
- IER3 (immediate early response 3)

Weak evidence from PAR-CLIP, PMID 27292025 (1):
PFKL
